# Mestranol Drug Metabolism Action Pathway (PW145393)

Organism: Homo sapiens
Category: Drug Action

## Compounds and other labels in the diagram
Mestranol